SULT1A2 (Homo sapiens): relations recorded in HumanCyc
The pairs below are inferred automatically from reactions and complexes. Any citations are for those, not for the pair itself.

SULT1A2 catalyses a step that follows the step catalysed by ARSD [PMID 447677]; ARSF [PMID 447677]; ARSG [PMID 447677]; ARSJ [PMID 447677]; ARSK [PMID 447677]; ARSL [PMID 447677]; CYP2E1 [PMID 15051535, 17433394, 21343587]; PAPSS1 [PMID 447677, 8697101, 9566739, 9576487, 9668121, 9771708 and 8 more]; PAPSS2 [PMID 447677, 8697101, 9566739, 9576487, 9668121, 9771708 and 8 more]; PON1 [PMID 447677]; PON2 [PMID 447677]; PTER [PMID 447677]; SULF1 [PMID 447677].
SULT1A2 catalyses a step that precedes the step catalysed by ARSD [PMID 447677]; ARSF [PMID 447677]; ARSG [PMID 447677]; ARSJ [PMID 447677]; ARSK [PMID 447677]; ARSL [PMID 447677]; BPNT1 [PMID 447677, 8697101, 9566739, 9852044, 10224133, 11154739 and 4 more]; BPNT2 [PMID 447677, 11739018, 21549350]; SULF1 [PMID 447677].
SULT1A2 controls consumption of indoxyl; p-cresol; phenols [PMID 447677].
SULT1A2 controls production of aryl sulfate [PMID 447677]; indoxyl sulfate(1-); p-cresol sulfate(1-).